RSV Induces a Non-Canonical UPR Response
Respiratory Syncytial Virus and Cellular Stress Responses: Impact on Replication and Physiopathology. Sandra L. Cervantes-Ortiz, et al. Viruses. 2016 May;8(5):124. PMC4885079, F1

RSV Induces a Non-Canonical UPR Response. Endoplasmic Reticulum (ER) stress induction upon Respiratory Syncytial Virus (RSV) infection, possibly as a result of ER overload due to glycoprotein RSV F, G and SH transit, is associated with activation of the inositol-requiring enzyme 1 (IRE1) and activated transcription factor 6 (ATF6) branches of the unfolded protein response (UPR). Interaction of F with the binding immunoglobulin protein (BiP/GRP78) chaperone could be an initiating event of the UPR response. Increased protein folding and degradation capacity are induced as a result of X-box binding protein 1 (XBP1) splicing variant XBP1s production by IRE1 endonuclease activity and ATF6f fragment formation. IRE1 acts as a restriction factor against RSV independently of XBP1s. IRE1 kinase activity and IRE1-endonuclease activity involved in selective mRNA degradation, a process called IRE1-dependent decay (RIDD), might contribute to IRE1-dependent inhibition of RSV replication through mechanisms that remain to be characterized. Autophagy was shown to promote negative feedback on the IRE1 pathway.

Possible Mus musculus genes, matched automatically to the figure's text: am, Atf6, Xbp1
